S-3′-hydroxy-7′, 2′, 4′-trimethoxyisoxane, a novel ferroptosis inducer, promotes NSCLC cell death through inhibiting Nrf2/HO-1 signaling pathway
S-3′-hydroxy-7′, 2′, 4′-trimethoxyisoxane, a novel ferroptosis inducer, promotes NSCLC cell death through inhibiting Nrf2/HO-1 signaling pathway. Jing Chen, et al. Front Pharmacol. 2022;13:973611. PMC9465255, F8

A hypothetical molecular mechanisms of ShtIX-induced ferroptosis in NSCLC cells. ShtIX induces NSCLC cells ferroptosis by inhibiting Nrf2/HO-1 signaling pathway.
